iECH74115_1262: Transport
Organism: Escherichia coli O157:H7 str. EC4115
15 reactions and 13 genes.

- N Ribosylnicotinamide [periplasm] => N Ribosylnicotinamide [cytosol]. Nicotinamide riboside transport, encoded by pnuC [ECH74115_0854]. Rhea 33166, 33165; MetaNetX MNXR104059.
- H+ [periplasm] + Octadecenoate (n-C18:1) [periplasm] => H+ [cytosol] + Octadecenoate (n-C18:1) [cytosol]. Octadecenoate transport via proton symport, encoded by ECH74115_3490. MetaNetX MNXR102143.
- H+ [periplasm] + Octadecanoate (n-C18:0) [periplasm] => H+ [cytosol] + Octadecanoate (n-C18:0) [cytosol]. Octadecanoate transport via proton symport, encoded by ECH74115_3490. MetaNetX MNXR102142.
- L-gulonate [extracellular space] <=> L-gulonate [periplasm]. L-gulonate transport, encoded by phoE [ECH74115_0286] or ompC [ECH74115_3353]. MetaNetX MNXR100474.
- Glycine betaine [periplasm] + H+ [periplasm] <=> Glycine betaine [cytosol] + H+ [cytosol]. Glycine betaine transport via proton symport (periplasm), encoded by proP [ECH74115_5624]. MetaNetX MNXR100315.
- H+ [periplasm] + Tetradecanoate (n-C14:0) [periplasm] => H+ [cytosol] + Tetradecanoate (n-C14:0) [cytosol]. Tetradecanoate transport via proton symport, encoded by ECH74115_3492. MetaNetX MNXR104971.
- H+ [periplasm] + Hexadecanoate (n-C16:0) [periplasm] => H+ [cytosol] + Hexadecanoate (n-C16:0) [cytosol]. Hexadecanoate transport via proton symport, encoded by ECH74115_3487. MetaNetX MNXR100583.
- Dodecanoate (n-C12:0) [periplasm] + H+ [periplasm] => Dodecanoate (n-C12:0) [cytosol] + H+ [cytosol]. Dodecanoate transport via proton symport, encoded by ECH74115_3492. MetaNetX MNXR97210.
- H+ [periplasm] + Myo-Inositol [periplasm] => H+ [cytosol] + Myo-Inositol [cytosol]. Myo-inositol transport, no gene assigned. MetaNetX MNXR100841.
- H+ [extracellular space] + Myo-Inositol [extracellular space] <=> H+ [cytosol] + Myo-Inositol [cytosol]. Inositol transport in via proton symport, no gene assigned. MetaNetX MNXR100841.
- 1-deoxy-D-xylulose [extracellular space] <=> 1-deoxy-D-xylulose [periplasm]. 1-deoxy-d-xyluose transport, encoded by phoE [ECH74115_0286] or ompC [ECH74115_3353]. Rhea 28449, 28448; MetaNetX MNXR97833.
- Chitobiose [periplasm] + Phosphoenolpyruvate [cytosol] => Chitobiose-6-phosphate [cytosol] + Pyruvate [cytosol]. Chitobiose transport via PTS, encoded by chbA [ECH74115_2454] and chbB [ECH74115_2456] and chbC [ECH74115_2455] and ptsH [ECH74115_3646] and ptsI [ECH74115_3647]. MetaNetX MNXR96715. Closed in the default model.
- Tricarballylate [extracellular space] => Tricarballylate [periplasm]. Tricarballylate transport into periplasm, no gene assigned. MetaNetX MNXR104738.
- L-Leucine [periplasm] + Sodium [periplasm] <=> L-Leucine [cytosol] + Sodium [cytosol]. L-leucine transport in via sodium symport, encoded by brnQ [ECH74115_0478]. Rhea 29264, 29263; MetaNetX MNXR101056.
- 4-Hydroxy-L-threonine [extracellular space] <=> 4-Hydroxy-L-threonine [periplasm]. 4-hydroxy-L-threonine transport, encoded by phoE [ECH74115_0286] or ompC [ECH74115_3353]. MetaNetX MNXR95025.

Genes: pnuC, ECH74115_3490, phoE, ompC, proP, ECH74115_3492, ECH74115_3487, chbA, chbB, chbC, ptsH, ptsI, brnQ